Organism: Mus musculus

Ligands in cell-cell communication lists:
1. Sema5a (Semaphorin-5A): listed by Baccin 2020, Cain 2020, CellChatDB v2, CellTalkDB, ConnectomeDB2025, LIANA mouse consensus, NicheNet v1, Skelly 2018; SEMA5 signalling; cell-cell contact; membrane ligand; curators' verdict: correct; PMID 27533782, 15218527
2. Sema4a (Semaphorin-4A): listed by CellChatDB v2, ConnectomeDB2025, LIANA mouse consensus, OmniPath ligrecextra; SEMA4 signalling; cell-cell contact; PMID 27533782, 20043131, 17318185, 11245885, 26633812, 32196115
3. Sema4d (Semaphorin-4D): listed by CellChatDB v2, LIANA mouse consensus; SEMA4 signalling; cell-cell contact; PMID 27533782
4. Q3UPZ0: listed by OmniPath ligrecextra; stimulation; PMID 15218527, 27533782, 26633812
5. Sema3d (Semaphorin-3D): listed by ConnectomeDB2025; inferred from the human pair; PMID 38628398
6. Sema3e (Semaphorin-3E): listed by ConnectomeDB2025; inferred from the human pair; PMID 38628398

Receptor: Plxnb3
Protein name: Plexin-B3